Reaction class: N1b-N1c:*-C1b:C5a+C8y-C5a+C8y
KEGG reaction class RC03489 (atom-type changes at the reaction centre, the different atoms and the matched atoms)

## Substrate-product pairs
Butachlor / 2-Chloro-N-(2,6-diethylphenyl)acetamide

## Reactions
Butachlor + 2 Reduced ferredoxin + Oxygen <=> 2-Chloro-N-(2,6-diethylphenyl)acetamide + Butyl formate + 2 Oxidized ferredoxin + H2O (R11812)
